Crosstalk between sonodynamic therapy and autophagy in cancer
The crosstalk between sonodynamic therapy and autophagy in cancer. Yujie Zhang, et al. Front Pharmacol. 2022;13:961725. PMC9421066, F2

The autophagy pathway. There are 6 steps in the autophagy pathway. Step 1 Initiation: activation of ULK1 complex and multiple ATG proteins are engaged and localized to PAS. Under nutrient-rich conditions, mTORC1 phosphorylates ATG13 and ULK1/2 and blocks the interaction of ATG13 with ULK1/2, FIP200, and ATG101 to inactivate them (; ; ). When treated with rapamycin or under starvation conditions, mTORC1 dissociates from the complex and partially dephosphorylates these sites resulting in the complex anchors to a pre-autophagosomal structure (PAS) that recruits autophagy-related (ATG) proteins onto it to initial autophagy (). Steps 2 Nucleation: ATG12 conjugation system and LC3 conjugation system are recruited to form phagophore. The ubiquitin-like protein ATG12 activated by the E1 enzyme ATG7 and E2 conjugating enzyme ATG 10 is irreversibly conjugated to ATG5 (; ). The ATG12–ATG5 conjugate binds ATG16L1 with a lysine residue (K) in ATG5 to form the ATG16L1 complex (). The dimerization of ATG16L promotes membrane expansion (). ProLC3 is first cleaved by the cysteine protease ATG4 to expose their C termini glycine residue to form LC3-I (). LC3-I is activated by the E1 enzyme ATG7 and transferred to E2 enzyme ATG3, and the ATG16L complex exerts E3 enzyme activity that promotes the lipid conjugation of PE to LC3-I to form LC3-II for autophagosome formation (; ; ; ). Step 3 Elongation: lipid enrichment supports a complex ubiquitin-like conjugation system that results in the conjugation of LC3 family members to the lipid phosphatidylethanolamine (PE) on phagophore. LC3 serves as a docking site for cargo adaptors that enable cargo loading into the AV. Step 4 Maturation: completion and transport of the autophagosome. ATG9-positive vesicles are delivered trans-Golgi apparatus, recycling endosome, and plasma membrane to contribute autophagosome maturation (; ; ; ). Step 5 Fusion: autophagosome fuses lysosome to form autolysosome. Step 6 Degradation and recycling: degradation of cargo inside autolysosome and recycling of nutrients.

Text mining of the figure suggests these Homo sapiens genes: MTOR, ATG13, ULK1, ATG101, BECN1, NRBF2, ATG12, ATG7, ATG5, SNAR-E, ATG3
Text mining of the figure suggests these Mus musculus genes: Mtor, Atg13, Ulk1, Atg101, Becn1, Nrbf2, Atg12, Atg7, Atg5, Atg3
